Nicorandil
Canis lupus familiaris, Comparative Toxicogenomics Database, MeSH D020108

Effects on cell and tissue processes:
- Nicorandil results in decreased regulation of blood pressure, in Aorta (PMID 2945993)
- Nicorandil results in increased regulation of heart rate, in Heart (PMID 2945993)
- Nicorandil results in increased vasodilation, in Coronary Vessels (PMID 2945993)
